PEX32 (SGD:S000000372)
GO-CAM causal activity model. Organism: Saccharomyces cerevisiae S288C.

Annotated activities:
- PEX32 has no recorded molecular function [GO_REF:0000015]
- PEX32 acts in peroxisome organization [PMID 14617799]
Other statements:
- PEX32 (located in peroxisomal membrane) [PMID 14617799]